GTF3C2-AS1 (Homo sapiens): relations recorded in Comparative Toxicogenomics Database

GTF3C2-AS1 is affected by Lactic Acid [PMID 30851411]; sodium arsenite [PMID 34032870].